(R)-mevalonate biosynthesis in Aspergillus fumigatus (strain ATCC MYA-4609 / CBS 101355 / FGSC A1100 / Af293) (Neosartorya fumigata)

Class: Metabolic intermediate biosynthesis

Sub-pathway: (R)-mevalonate from acetyl-CoA
Step 1 of 3: Acetyl-CoA acetyltransferase erg10A, mitochondrial, gene erg10A, UniProt Q4WLA8, EC 2.3.1.9
  2 acetyl-CoA <=> acetoacetyl-CoA + CoA [RHEA:21036] PMID:32005728
  Cofactors: K(+)
  Location: Mitochondrion
  Evidence for the pathway: experimental (PMID:32005728)
Step 1 of 3: Acetyl-CoA acetyltransferase erg10B, cytosolic, gene erg10B, UniProt Q4WCL5, EC 2.3.1.9
  2 acetyl-CoA => acetoacetyl-CoA + CoA [RHEA:21036]
  Cofactors: K(+)
  Regulation: Activity is increased by monovalent cations such as K(+), Rb(+) or Cs(+).
  Location: Cytoplasm, cytosol
  Evidence for the pathway: experimental
Step 2 of 3: Hydroxymethylglutaryl-CoA synthase erg13A, gene erg13A, UniProt Q4WBQ3, EC 2.3.3.10
  acetoacetyl-CoA + acetyl-CoA + H2O => (3S)-3-hydroxy-3-methylglutaryl-CoA + CoA + H(+) [RHEA:10188]
  Function: Hydroxymethylglutaryl-CoA synthase; part of the first module of ergosterol biosynthesis pathway that includes the early steps of the pathway, conserved across all eukaryotes, and which results in the formation of mevalonate from acetyl-coenzyme A (acetyl-CoA) (By similarity). Erg13A and erg13B condense acetyl-CoA with acetoacetyl-CoA to form hydroxymethylglutaryl-CoA (HMG-CoA) (By similarity). The first module starts with the action of the cytosolic acetyl-CoA acetyltransferase erg10B that catalyzes the formation of acetoacetyl-CoA. The hydroxymethylglutaryl-CoA synthases erg13A and erg13B then condense acetyl-CoA with acetoacetyl-CoA to form HMG-CoA. The rate-limiting step of the early module is the reduction to mevalonate by the 3-hydroxy-3-methylglutaryl-coenzyme A (HMG-CoA) reductases hmg1 and hmg2. Mevalonate is also a precursor for the extracellular siderophore triacetylfusarinine C (TAFC) (Probable) (PubMed:16110826, PubMed:22106303).
  Evidence for the pathway: by similarity
Step 2 of 3: Hydroxymethylglutaryl-CoA synthase erg13B, gene erg13B, UniProt Q4WXT8, EC 2.3.3.10
  acetoacetyl-CoA + acetyl-CoA + H2O => (3S)-3-hydroxy-3-methylglutaryl-CoA + CoA + H(+) [RHEA:10188]
  Evidence for the pathway: by similarity
Step 3 of 3: 3-hydroxy-3-methylglutaryl-coenzyme A reductase 1, gene hmg1, UniProt Q4WHZ1, EC 1.1.1.34
  (3S)-3-hydroxy-3-methylglutaryl-CoA + 2 NADPH + 2 H(+) => (R)-mevalonate + 2 NADP(+) + CoA [RHEA:15989] PMID:22106303
  Location: Endoplasmic reticulum membrane; Multi-pass membrane protein
  Evidence for the pathway: experimental (PMID:22106303)
Step 3 of 3: 3-hydroxy-3-methylglutaryl-coenzyme A reductase 2, gene hmg2, UniProt Q4WSY2, EC 1.1.1.34
  (3S)-3-hydroxy-3-methylglutaryl-CoA + 2 NADPH + 2 H(+) => (R)-mevalonate + 2 NADP(+) + CoA [RHEA:15989] PMID:16110826
  Location: Endoplasmic reticulum membrane; Multi-pass membrane protein
  Function: HMG-CoA reductase; part of the first module of ergosterol biosynthesis pathway that includes the early steps of the pathway, conserved across all eukaryotes, and which results in the formation of mevalonate from acetyl-coenzyme A (acetyl-CoA) (By similarity). Hmg1 and hmg2 catalyze the reduction of hydroxymethylglutaryl-CoA (HMG-CoA) to mevalonate (By similarity). The first module starts with the action of the cytosolic acetyl-CoA acetyltransferase erg10B that catalyzes the formation of acetoacetyl-CoA. The hydroxymethylglutaryl-CoA synthases erg13A and erg13B then condense acetyl-CoA with acetoacetyl-CoA to form HMG-CoA. The rate-limiting step of the early module is the reduction to mevalonate by the 3-hydroxy-3-methylglutaryl-coenzyme A (HMG-CoA) reductases hmg1 and hmg2. Mevalonate is also a precursor for the extracellular siderophore triacetylfusarinine C (TAFC) (Probable) (PubMed:16110826, PubMed:22106303).
  Evidence for the pathway: curator inference (PMID:16110826)
